Pathway figure: A Disease Fingerprint Identifies the Metabolites that Are Altered in the Disease State in Each Brain Region
Paper: Metabolic Reprogramming in Astrocytes Distinguishes Region-Specific Neuronal Susceptibility in Huntington Mice. Aris A. Polyzos, et al. Cell Metab. 2019 Jun 4;29(6):1258-1273.e11. PMC6583797, F4

Caption: (A) Schematic representation of chemical class grouping of metabolites from MetaMapp analysis. The reconstructed metabolic network (MetaMapp) comprises biochemical reaction pairs (Kegg substrate-product pairs) and structural similarity (Tanimoto score > 0.7).(B) MetaMapp of STR in 12- to 16-week-old animals (young) (n = 6 animals for each region). Node colors indicate significant changes of metabolite levels (p < 0.05 by a two-tailed Student’s t test) in MetaMapp of STR in 12- to 16-week-old animals (young). Node colors indicate significant changes of metabolite levels (p < 0.05 by a two-tailed Student’s t test) in HdhQ(150/150) brain regions compared to those in WT (red, elevated metabolites and blue, decreased metabolites in HdhQ(150/150) (brain). Node size represents the fold-change of differentially expressed metabolite in HdhQ(150/150) brain compared to that of control. No one metabolite is a reliable biomarker for disease. MetaMapp is designed to identify groups of related metabolites, which is a strong indicator of a perturbed pathway. The individual metabolites are listed for inspection in ().(C) MetaMapp of CBL and HIP in young mice, same as (B).(D) FA and AA fingerprints among brain regions are indicated. The arrow indicates the direction of increasing sensitivity (prominent metabolites are listed in ). (n = 6 animals for each region). False discovery rate and Q value for each metabolite is based on significance analysis of microarray (SAM, delta value is set to 1) (), and pathway over-representation analysis is based on global test and pathway impact score ( and ).See also .
